MNXR202181: reaction in the MetaNetX namespace

Reaction: (2E)-2-butenoate (MNXM1107967) + H(+) (MNXM1) + ATP (MNXM3) = diphosphate (MNXM11) + (2E)-but-2-enoyl-AMP (MNXM1378604)
Mass and charge balanced.
Compounds:
- (2E)-2-butenoate (MNXM1107967; chebi:35899), C4H5O2, charge -1, SMILES C/C=C/C(=O)[O-]
- H(+) (MNXM1; mnx:PROTON), H, charge 1, SMILES [H+]
- ATP (MNXM3; chebi:30616), C10H12N5O13P3, charge -4, SMILES NC1=NC=NC2=C1N=CN2[C@@H]1O[C@H](COP(=O)([O-])OP(=O)([O-])OP(=O)([O-])[O-])[C@@H](O)[C@H]1O
- diphosphate (MNXM11; chebi:33019), HO7P2, charge -3, SMILES [H]OP(=O)([O-])OP(=O)([O-])[O-]
- (2E)-but-2-enoyl-AMP (MNXM1378604; chebi:194098), C14H17N5O8P, charge -1, SMILES C/C=C/C(=O)OP(=O)([O-])OC[C@H]1O[C@@H](N2C=NC3=C2N=CN=C3N)[C@H](O)[C@@H]1O

The same reaction in each source database:
- MetaCyc RXN-22667: crotonate + ATP + H+ => (crotonyl)adenylate + diphosphate
- Rhea 74903: (2E)-2-butenoate + ATP + H(+) = (2E)-but-2-enoyl-AMP + diphosphate
